Caption: A. Anatomical circuit representation showing structures and pathways involved in rodent intertemporal decisions. Structures and DA receptors are only included if silencing with lesions, inactivation, or blockade altered rodent delay discounting. Solid black lines indicate the pathways that are required for normal discounting performance; whereas solid grey lines represent pathways that are not necessary for normal performance. Pathways marked by dotted grey lines have yet to be tested during delay discounting tasks; and the dotted black line (and asterisk) shows a pathway that has been implicated in choice of a single delayed choice but has yet to be tested during a discounting task. B. The first table lists the changes to delay discounting curves that resulted from silencing structures and disconnecting a pathway. C. The second table lists the changes to delay discounting curves that resulted from pharmacologically manipulating DA signaling. (⭡) decreased discounting; (⭣) increased discounting/impulsive choice; NE- no effect; + stimulated DA signaling; -- blocked DA signaling; BLA-basolateral amygdala; HPC-hippocampus; LHb-lateral habenula (inactivation leads to indifference (Colin M Stopper & Floresco, 2013)); mPFC-medial prefrontal cortex; NAc-nucleus accumbens; OFC-orbitofrontal cortex; VTA-ventral tegmental area. D.
Paper: A framework for understanding and advancing intertemporal choice research using rodent models. Wambura C. Fobbs, et al. Neurobiol Learn Mem. ;139:89-97. PMC5407470, F2
Pathway figure: A framework for understanding and advancing intertemporal choice research using rodent models
